Pathway figure: Summary of how microenvironmental factors typically affect signaling pathways regulating alternative splicing and translation
Paper: Post-transcriptional regulation in cancer progression. Michael Jewer, et al. J Cell Commun Signal. 2012 Dec;6(4):233-248. PMC3497899, F3

Caption: A summary of how microenvironmental factors typically affect signaling pathways regulating alternative splicing and translation. Blue arrows indicate activating effects, although not necessarily an active protein, and red bars indicate inhibiting effects. Extracellular activation of PI3K causes an activation of AKT resulting in the phosphorylation of SR proteins and mTOR, directly altering splicing patterns and the dynamics of translation, respectively. Inhibition of mTOR enhances cap-independent translation through derepression of 4EBP causing inactivation of eIF4E. The RAS/MEK pathway is also involved in promoting cap-independent translation through other eIF proteins. Components of both of these pathways (AKT and ERK), also phosphorylate SR proteins, altering their RNA binding specificities and thus patterns of splicing
